Kinetic measurements of one enzymatic reaction
Saccharomyces cerevisiae: ferroxidase (EC 1.16.3.1), FET3 (P38993). Source: Purification and characterization of Fet3 protein, a yeast homologue of ceruloplasmin (PMID 9162052).
  - forward direction; pH 5, 22 °C; Km(p-Phenylenediamine) 0.0009 M

Reaction: H+ + O2 + p-Phenylenediamine <-> Unknown + H2O (SABIO-RK)
MetaNetX Reaction: MNXR131082